F igure  1.—
Nitrogen Catabolite Repression-Sensitive Transcription as a Readout of Tor Pathway Regulation: The Genetic Background, Reporter Gene and GATA Factor Assayed Determine the Outcomes. Isabelle Georis, et al. Genetics. 2009 Mar;181(3):861-874. PMC2651060, F1

Current models describing Tor pathway regulation of Gln3 dephosphorylation, localization, and activation of NCR-sensitive transcription (A) and interactions of the positively and negatively-acting GATA factors that fine-tune the levels of NCR-sensitive transcription (B). The model incorporates conclusions drawn from many laboratories (see text for references). Green lines and arrows indicate positive regulation, whereas red lines, arrows, and bars indicate negative regulation. In A, red and green letters indicate inactive and active forms of the proteins, respectively. Dashed lines indicate weak regulatory relationships. The model in A is not exhaustive—for example, the Tip41 protein () is not described—and does not present all contending views of some steps, for example, those reported by the vs. or vs. . A is modified from and B is modified from .

Automatic matches of the figure's words to Homo sapiens gene names (unchecked): GPT2
